RIPK2
Type: protein
Organism: Homo sapiens
Identifier: O43353
Protein name: Receptor-interacting serine/threonine-protein kinase 2

Targets:
1. RIPK2 up-regulates the activity of IKBKG (indirect); target in IKK-complex. PMID 16493424
2. RIPK2 up-regulates the activity of TRAF6 by binding. PMID 33935757
3. RIPK2 up-regulates IRF5 by phosphorylation at Ser435, Ser446. PMID 22412986
4. RIPK2 up-regulates the activity of MAP2K7 by phosphorylation. PMID 35115556
5. RIPK2 up-regulates the activity of MAPK1 by phosphorylation. PMID 10559258
6. RIPK2 up-regulates the activity of RIPK2 by phosphorylation at Ser176. PMID 16824733